EC 3.4.13.18: cytosol non-specific dipeptidase

Reaction catalysed:
- Hydrolysis of dipeptides, preferentially hydrophobic dipeptides including prolyl amino acids
Other names: glycyl-glycine dipeptidase; glycyl-leucine dipeptidase; N(2)-beta-alanylarginine dipeptidase; peptidase A; prolinase; prolyl dipeptidase; prolylglycine dipeptidase; Pro-X dipeptidase
Comments:
- Broad specificity, varying somewhat with source species.
- Activated and stabilized by dithiothreitol and manganese.
- Inhibited by bestatin and leucine.
- Belongs to peptidase family M20.
- Formerly EC 3.4.3.1, EC 3.4.3.2, EC 3.4.3.3, EC 3.4.3.6, EC 3.4.13.1, EC 3.4.13.2, EC 3.4.13.3, EC 3.4.13.8, EC 3.4.13.11, EC 3.4.13.13 and EC 3.4.13.15.
Class: Hydrolases (EC 3.-.-.-) > Acting on peptide bonds (peptidases) (EC 3.4.-.-) > Dipeptidases (EC 3.4.13.-)
Cofactors recorded on its proteins: Mn(2+) (5), Zn(2+) (2), Co(2+) (2)

Swiss-Prot proteins (7 in 7 organisms):
- Bos taurus (Bovine): CNDP2 (Q3ZC84)
- Escherichia coli (strain K12): pepD (P15288)
- Haemophilus influenzae (strain ATCC 51907 / DSM 11121 / KW20 / Rd): pepD (P44817)
- Homo sapiens (Human): CNDP2 (Q96KP4)
- Mus musculus (Mouse): Cndp2 (Q9D1A2)
- Pongo abelii (Sumatran orangutan) (Pongo pygmaeus abelii): CNDP2 (Q5R432)
- Rattus norvegicus (Rat): Cndp2 (Q6Q0N1)
